Possible Homo sapiens genes, matched automatically to the figure's text: VEGFA, VEGFB, VEGFC, VEGFD, PGF, KDR, GRB2, SOS1, KRAS, HRAS, NRAS, MTG1, ZHX2, ARAF, BRAF, RAF1, MAP2K7, MAP2K1, MAP2K2, EPHB2, MAPK1, MAPK3, FOS, FOSB, JUN, JUNB, JUND, RASA1, RGS6, AKT1, AKT2, AKT3, HSPG2, PLCE1, PLCZ1, PLCB1, PLCB2, PLCB3, PLCB4, PLCD1, PLCD3, PLCD4, PLCG1, PLCG2, PRRT2, PRKCA, PRKCB, PRKCD, PRKCE, PRKCG, PRKCH, PRKCI, PRKCQ, PRKCZ, PRKD3

Caption: VEGF-dependent intracellular mechanisms involved in angiogenesis. VEGF (vascular endothelial growth factor); VEGFR2 (VEGF receptor 2); Grb2 (Growth factor receptor-bound protein 2)—is an adapter protein involved in signal transduction and cellular communication; Sos-1 (son of sevenless-1)—regulatory protein (activator) of Ras proteins by promoting the transformation of GDP (guanosine-diphosphate) into GTP (guanosine-triphosphate); GAP—GTP-ase-activating protein; Raf (Raf protein kinase)—key intermediary role between membrane GTPases and downstream kinases (MEK and ERK); AP-1 (activating protein-1)—is a transcription factor involved in differentiation, proliferation, cell survival and apoptosis; PI3K (phosphatidylinositol 3-kinase) together with Akt (Ak strain transforming) form an intracellular signaling pathway involved in cell metabolism, growth, proliferation and cell survival; PL-C (phospholipase C); DAG (diacylglycerol); PKC (protein kinase C)—kinase involved in the modulation of multiple regulatory molecules of the cell cycle
Paper: Blocking Tumoral Angiogenesis VEGF/VEGFR Pathway: Bevacizumab—20 Years of Therapeutic Success and Controversy. Elena Chitoran, et al. Cancers (Basel). 2025 Apr;17(7). PMC11988089, F2
Pathway figure: VEGF-dependent intracellular mechanisms involved in angiogenesis
